Metabolism of T-2 toxin and HT-2 toxin
Triticum aestivum pathway, WikiPathways WP5425
Classified as: toxic secondary metabolite metabolic pathway

The T-2 (also T2) toxin is a cause of food poisoning. Metabolisation to HT-2 is reported as a detoxification mechanism in mammals. This pathway describes the mycotoxin metabolism pathway of T-2 in wheat with putative biotransformation products. Compounds were converted into identifiers using the 2D drawings in Figure 4 from Nathanail et al. 2015. Structure elucidation is detailed in Meng-Reiterer et al. 2015.

How the pathway is wired (the order is not curated; it follows the arrows of the diagram):
1. T-2 toxin => 3-trans-feruloyl-T2
2. T-2 toxin => 3-acetyl-T2
3. T-2 toxin => 3-trans-isoferuloyl-T2
4. T-2 toxin => HT-2 toxin
5. HT-2 toxin => T-2 toxin
6. HT-2 toxin => HT2-3-glucoside
7. HT2-3-glucoside => 15-acetyl-T2-tretraol-3-glucoside
8. HT2-3-glucoside => HT2-3-di-(1,6)-glucoside
9. HT2-3-glucoside => T2-triol-3-glucoside
10. HT2-3-glucoside => 3'hydroxy-HT2-3-glucoside
11. HT2-3-glucoside => HT2-3-di-(1,4)-glucoside
12. HT2-3-glucoside => HT2-3-malonyl-glucoside
13. 3'hydroxy-HT2-3-glucoside => dehydro-HT2-3-glucoside
14. HT2-3-malonyl-glucoside => 3'hydroxy-HT2-3-malonyl-glucoside

Compounds: T-2 toxin, HT-2 toxin, 3-acetyl-T2, 3-trans-feruloyl-T2, 3-trans-isoferuloyl-T2, HT2-3-glucoside, 15-acetyl-T2-tretraol-3-glucoside, T2-triol-3-glucoside, 3'hydroxy-HT2-3-glucoside, dehydro-HT2-3-glucoside, HT2-3-di-(1,6)-glucoside, HT2-3-di-(1,4)-glucoside, HT2-3-malonyl-glucoside, 3'hydroxy-HT2-3-malonyl-glucoside

References:
- Nathanail AV et al. (2015) Metabolism of the Fusarium Mycotoxins T-2 Toxin and HT-2 Toxin in Wheat. J Agric Food Chem. PMID 26278508
- Meng-Reiterer J et al. (2016) Metabolism of HT-2 Toxin and T-2 Toxin in Oats. Toxins (Basel). PMID 27929394
- Meng-Reiterer J et al. (2015) Tracing the metabolism of HT-2 toxin and T-2 toxin in barley by isotope-assisted untargeted screening and quantitative LC-HRMS analysis. Anal Bioanal Chem. PMID 26335000